Equation: 3-nitropropanoate + NADP(+) = 3-nitroacrylate + NADPH + H(+)
Left side:
- 3-nitropropanoate: CHEBI:59899; formula C3H4NO4, charge -1; SMILES O=C([O-])CC[N+](=O)[O-]
- NADP(+) [NADP(3−)]: CHEBI:58349; formula C21H25N7O17P3, charge -3; SMILES NC(=O)c1ccc[n+]([C@@H]2O[C@H](COP(=O)([O-])OP(=O)([O-])OC[C@H]3O[C@@H](n4cnc5c(N)ncnc54)[C@H](OP(=O)([O-])[O-])[C@@H]3O)[C@@H](O)[C@H]2O)c1
Right side:
- 3-nitroacrylate: CHEBI:58205; formula C3H2NO4, charge -1; SMILES O=C([O-])/C=C/[N+](=O)[O-]
- NADPH [NADPH(4−)]: CHEBI:57783; formula C21H26N7O17P3, charge -4; SMILES NC(=O)C1=CN([C@@H]2O[C@H](COP(=O)([O-])OP(=O)([O-])OC[C@H]3O[C@@H](n4cnc5c(N)ncnc54)[C@H](OP(=O)([O-])[O-])[C@@H]3O)[C@@H](O)[C@H]2O)C=CC1
- H(+) [hydron]: CHEBI:15378; formula H, charge 1; SMILES [H+]
Reaction SMILES (left to right): O=C([O-])CC[N+](=O)[O-].NC(=O)C1=CC=C[N+]([C@@H]2O[C@H](COP(=O)([O-])OP(=O)([O-])OC[C@H]3O[C@@H](N4C=NC5=C4N=CN=C5N)[C@H](OP(=O)([O-])[O-])[C@@H]3O)[C@@H](O)[C@H]2O)=C1>>O=C([O-])/C=C/[N+](=O)[O-].NC(=O)C1=CN([C@@H]2O[C@H](COP(=O)([O-])OP(=O)([O-])OC[C@H]3O[C@@H](N4C=NC5=C4N=CN=C5N)[C@H](OP(=O)([O-])[O-])[C@@H]3O)[C@@H](O)[C@H]2O)C=CC1.[H+]
Status: approved, chemically balanced.

Enzyme classification: EC 1.3.1.16, beta-nitroacrylate reductase
Gene Ontology function: GO:0047703 beta-nitroacrylate reductase activity
Cross-references: MetaCyc BETA-NITROACRYLATE-REDUCTASE-RXN; KEGG R03900
Comment: Published in: Shaw, P.D. Biosynthesis of nitro compounds. III. The enzymatic reduction of beta-nitroacrylic acid to beta-nitropropionic acid. Biochemistry 6 (1967) 2253–2260.
Rhea entry RHEA:23892.
